A number of agents have been developed that target the vascular endothelial growth factor (vegf) pathway
Novel developments in angiogenesis cancer therapy. H.W. Hirte. Curr Oncol. 2009 May;16(3):50-54. PMC2695705, F1

A number of agents have been developed that target the vascular endothelial growth factor (vegf) pathway. These include antibodies and soluble receptors that specifically bind to vegf, antibodies that prevent vegf receptor (vegfr) activation, small-molecule inhibitors that block the tyrosine kinase activity of the intracellular domain of the vegf receptor, and small interfering rnas (sirnas) that inhibit the messenger rna for vegfr.

Possible Homo sapiens genes, matched automatically to the figure's text: VEGFA, VEGFB, VEGFC, VEGFD, PGF, ACP5, CD40LG, TRAF2, TRRAP, TDRD7, SCYL1, KDR, FLT1, FLT4
